Curated chemical-gene interactions, Comparative Toxicogenomics Database
Organism: Rattus norvegicus

Effects on cell and tissue processes:
- [bis(2-ethylhexyl) 2,3,4,5-tetrabromophthalate affects cellular metabolic process] which results in increased abundance of the compound, in Serum (PMID 38969211)

Compound: Polyhydroxybutyrates (MeSH D000094122)
